Pathway figure: Metabolic Adaptations and Therapies in Cardiac Hypoxia
Paper: Metabolic Adaptations and Therapies in Cardiac Hypoxia. Huili Li, et al. JACC Basic Transl Sci. 2025 Jun;10(6). PMC12230486, F2
Possible Homo sapiens genes, matched automatically to the figure's text: HIF1A, PDK4, PPARA, VDAC1, CD36

Caption: Address Drugs and Treatment Measures Targeting Different Metabolic Pathways to Better Achieve Cardiac Protection Through Metabolic Pathway InterventionThis figure illustrates the intricate network of metabolic pathways and regulatory factors involved in cellular energy homeostasis, particularly in cardiac metabolism. The diagram highlights the interactions between glucose and fatty acid metabolism under various physiological and pharmacological conditions. Hypoxia-inducible factor 1-alpha (HIF-1α) is activated under hypoxic conditions, leading to increased expression of glucose transporter 4 (GLUT4) and enhanced glucose uptake. HIF-1α also regulates pyruvate dehydrogenase kinase 4 (PDK4), which inhibits the pyruvate dehydrogenase complex, thereby reducing glucose oxidation and promoting glycolysis. The AMPK pathway intersects with HIF-1α, further enhancing glucose uptake and glycolysis. The phosphoinositide 3-kinase (PI3K) and AKT pathway is upregulated by AMPK, leading to increased glycolysis and energy provision. This pathway is essential for cellular survival and metabolism, especially under stress conditions. The peroxisome proliferator-activated receptors (PPARα, PPARβ, and PPARδ) are key regulators of fatty acid metabolism. They control fatty acid uptake, oxidation, and overall lipid homeostasis. The PGC-1α/PPARα pathway is particularly important in promoting fatty acid oxidation, thereby enhancing energy supply. βOHB = β-hydroxybutyrate; AcAc = acetyl-CoA; CAT-1 = carnitine acylcarnitine translocase; CD36 = cluster of differentiation 36; GSK3β, glycogen synthase kinase-3; HK-II = hexokinase II; HXHT = hypoxia-inducible transcription factor 1-α (HIF-1α) hydroxylase; IF1 = inhibitor of fatty acid oxidation; IPC = ischemic preconditioning; MCT = monocarboxylate transporter; SGLT2 = sodium–glucose co-transporter 2; VDAC1 = voltage-dependent anion channel 1
